A KEGG ortholog group

The ortholog described above: nucleolar pre-ribosomal-associated protein 2
KEGG ortholog K14862
Symbol: URB2

Genes in model organisms:
Homo sapiens (human): URB2
Mus musculus (house mouse): Urb2
Saccharomyces cerevisiae (budding yeast): URB2
Rattus norvegicus (rat): Urb2
Schizosaccharomyces pombe (fission yeast): urb2
